Pathway figure: Model for wounding-induced de novo root organogenesis
Paper: Auxin-Independent NAC Pathway Acts in Response to Explant-Specific Wounding and Promotes Root Tip Emergence during de Novo Root Organogenesis in Arabidopsis. Xiaodong Chen, et al. Plant Physiol. 2016 Apr;170(4):2136-2145. PMC4825153, F8

Caption: Model for wounding-induced de novo root organogenesis. Wound signals function in at least two separate pathways for de novo root organogenesis. The molecular features of wound signals remain unclear.
